Relations of Homo sapiens DNPEP in Comparative Toxicogenomics Database, through Pathway Commons
Pathway Commons computed the links between genes from records about chemicals. Many just mean that two genes share a chemical or a treatment in the cited papers.

DNPEP has its expression controlled by ESR2 [PMID 20884965]; PPARA [PMID 19710929].
DNPEP is affected by (-)-epigallocatechin 3-gallate [PMID 22079256]; Selenium [PMID 19244175]; acrolein [PMID 32699268, 32845096]; alpha-pinene [PMID 32699268]; atrazine [PMID 22378314, 31315571]; benzo[a]pyrene [PMID 27901495]; bilirubin IXalpha [PMID 20196124]; cadmium dichloride [PMID 24527689, 26472689]; cobalt dichloride [PMID 19320972]; cyclosporin A [PMID 20106945]; disodium selenite [PMID 18175754]; doxorubicin [PMID 29803840]; genistein [PMID 20884965]; ivermectin [PMID 32959892]; lead(0) [PMID 19921347]; ozone [PMID 32699268, 32845096]; pirinixic acid [PMID 19710929]; potassium chromate [PMID 22079256]; sodium arsenite [PMID 29319823]; urethane [PMID 28818685]; valproic acid [PMID 29501571]; volatile organic compound [PMID 32699268].